Organism: Streptococcus pyogenes

Sub-pathway: UDP-alpha-D-glucuronate from UDP-alpha-D-glucose
Step 1 of 1: UDP-glucose 6-dehydrogenase, gene hasB, UniProt P0C0F4, EC 1.1.1.22
  UDP-alpha-D-glucose + 2 NAD(+) + H2O = UDP-alpha-D-glucuronate + 2 NADH + 3 H(+) [RHEA:23596] PMID:14686915

Pathway: UDP-alpha-D-glucuronate biosynthesis (nucleotide-sugar biosynthesis) in Streptococcus pyogenes.
